Curated chemical-gene interactions, Comparative Toxicogenomics Database
Organism: Mus musculus

Interactions in context:
- the compound inhibits the reaction [lysophosphatidic acid results in increased expression of CCL12 protein] (PMID 25822713)
- the compound inhibits the reaction [lysophosphatidic acid results in increased expression of CCL28 protein] (PMID 25822713)
- the compound inhibits the reaction [lysophosphatidic acid results in increased expression of CCN1 protein] (PMID 25822713)
- the compound inhibits the reaction [lysophosphatidic acid results in increased expression of CXCL12 protein] (PMID 25822713)
- the compound inhibits the reaction [lysophosphatidic acid results in increased expression of CXCL16 protein] (PMID 25822713)
- the compound inhibits the reaction [Lipopolysaccharides results in increased secretion of IL6 protein] (PMID 21821728)
- the compound inhibits the reaction [lysophosphatidic acid results in increased expression of IL6ST protein] (PMID 25822713)
- the compound binds to and results in decreased activity of LPAR1 protein (PMID 25822713)
- the compound binds to and results in decreased activity of LPAR3 protein (PMID 25822713)
- the compound inhibits the reaction [lysophosphatidic acid results in increased expression of TIMP1 protein] (PMID 25822713)

Effects on cell and tissue processes:
- the compound inhibits the reaction [lysophosphatidic acid inhibits the reaction [cobaltous chloride results in increased positive regulation of apoptotic process]], in Neurons, Cell Line, Tumor (PMID 23251428)

Compound: 3-(4-(4-((1-(2-chlorophenyl)ethoxy)carbonyl amino)-3-methyl-5-isoxazolyl) benzylsulfanyl) propanoic acid (MeSH C477898)
